# membrane Pro-Xaa carboxypeptidase
EC 3.4.17.16
Class: Hydrolases > Acting on peptide bonds (peptidases) > Metallocarboxypeptidases
Also called: carboxypeptidase P; microsomal carboxypeptidase; membrane Pro-X carboxypeptidase

[Reaction]
- Release of a C-terminal residue other than proline, by preferential cleavage of a prolyl bond

[Comment]
- One of the renal brush border exopeptidases

[History]
- EC 3.4.17.16 created 1992

[References]
- Dehm P and Nordwig A. The cleavage of prolyl peptides by kidney peptidases. Isolation of a microsomal carboxypeptidase from swine kidney. Eur J Biochem 17:372-7 (1970) PMID:5500406
- Booth AG et al. Proteins of the kidney microvillar membrane. Immunoelectrophoretic analysis of the membrane hydrolases: identification and resolution of the detergent- and proteinase-solubilized forms. Biochem J 179:397-405 (1979) PMID:486090
- Hedeager-Sorensen S and Kenny AJ. Proteins of the kidney microvillar membrane. Purification and properties of carboxypeptidase P from pig kidneys. Biochem J 229:251-7 (1985) PMID:4038259
